Organism: Latilactobacillus sakei (Lactobacillus sakei)

Sub-pathway: UMP from uracil
Step 1 of 1: Uracil phosphoribosyltransferase, gene upp, UniProt Q93CX7, EC 2.4.2.9
  UMP + diphosphate = 5-phospho-alpha-D-ribose 1-diphosphate + uracil [RHEA:13017]
  Cofactors: Mg(2+)
  Regulation: Allosterically activated by GTP.
  Evidence for the pathway: by sequence model

Pathway: UMP biosynthesis via salvage pathway (pyrimidine metabolism) in Latilactobacillus sakei (Lactobacillus sakei).
